# RbsR3 regulon

Organism: Bifidobacterium gallicum DSM 20093
Source: RegPrecise 3
Regulator type: Transcription factor
Size: 5 genes in 4 operons
Method: comparative genomics reconstruction; positions are relative to the first gene's start codon

Regulated operons:
Operon rbsR3
  Site: ATGGTAAATCGTTTTATTTT at -163 (score 5.5)
  rbsR3 (BIFGAL_01913): Transcriptional regulator of ribonucleside utilization, LacI family
Operon iunH
  Site: TTGCAAAAACGTTTTAGCGA at -47 (score 5.9)
  iunH (BIFGAL_01080): Inosine-uridine preferring nucleoside hydrolase (EC 3.2.2.1)
Operon nupC
  Site: ATGCTAAAACGTTTTATTAT at -187 (score 6.3)
  nupC (BIFGAL_01002): Ribonucleoside permease
Operon rihC-rbsK
  Site: TTGATAAAACGTTTTATCAA at -94 (score 6.9)
  rihC (BIFGAL_01915): Non-specific ribonucleoside hydrolase (EC 3.2.-.-)
  rbsK (BIFGAL_01916): Ribokinase (EC 2.7.1.15)

Biological process: Ribonucleoside utilization
Effector: Ribose
Regulator family: LacI
Regulator locus tag: BIFGAL_01913
Regulog: RbsR3 - Bifidobacteriaceae
